# secretoglobin family 2A (mammaglobin)
KEGG ortholog K25467
Symbol: SCGB2A

## Functional classification
  KEGG Orthology (KO) > Not Included in Pathway or Brite > Unclassified: signaling and cellular processes > Signaling proteins

## Genes in model organisms
  Homo sapiens (human): SCGB2A1, SCGB2A2
  Mus musculus (house mouse): Scgb2a2
  Rattus norvegicus (rat): Scgb2a1

## References
  Xiao F et al. Secretoglobin 2A1 is under selective androgen control mediated by a peculiar binding site for Sp family transcription factors. Mol Endocrinol 19:2964-78 (2005) doi:10.1210/me.2004-0408
  Becker RM et al. Identification of mammaglobin B, a novel member of the uteroglobin gene family. Genomics 54:70-8 (1998) PMID:9806831
  Watson MA et al. Structure and transcriptional regulation of the human mammaglobin gene, a breast cancer associated member of the uteroglobin gene family localized to chromosome 11q13. Oncogene 16:817-24 (1998) PMID:9488047
